# L13_leader regulon

Organism: Staphylococcus saprophyticus subsp. saprophyticus ATCC 15305
Source: RegPrecise 3
Regulator type: RNA regulatory element
Size: 2 genes in 1 operons
Method: comparative genomics reconstruction; positions are relative to the first gene's start codon

Regulated operons:
Operon rplM-rpsI
  Element: GTATTGTTTTATATC... at -161 (score 50.2)
  rplM (SSP0695): LSU ribosomal protein L13p (L13Ae)
  rpsI (SSP0696): SSU ribosomal protein S9p (S16e)

Biological process: Ribosome biogenesis
Regulator family: RF00555
Regulog: L13_leader - Staphylococcaceae
